3-sulfino-L-alanine + H2O = sulfite + L-alanine + H(+)
Rhea reaction RHEA:28278

Participants:
- 3-sulfino-L-alanine [3-sulfino-L-alanine(1−)]: CHEBI:61085; formula C3H6NO4S, charge -1; SMILES [NH3+][C@@H](CS(=O)[O-])C(=O)[O-]
- H2O [water]: CHEBI:15377; formula H2O, charge 0; SMILES O
- sulfite: CHEBI:17359; formula O3S, charge -2; SMILES O=S([O-])[O-]
- L-alanine [L-alanine zwitterion]: CHEBI:57972; formula C3H7NO2, charge 0; SMILES C[C@H]([NH3+])C(=O)[O-]
- H(+) [hydron]: CHEBI:15378; formula H, charge 1; SMILES [H+]
Reaction SMILES (left to right): [NH3+][C@@H](CS(=O)[O-])C(=O)[O-].[H]O[H]>>O=S([O-])[O-].C[C@H]([NH3+])C(=O)[O-].[H+]
Status: approved, chemically balanced.
Gene Ontology function: GO:0008826 cysteine sulfinate desulfinase activity
Cross-references: KEGG R00863; EcoCyc RXN0-279; MetaCyc RXN0-279

Enzymes curated in Swiss-Prot (2 proteins, 1 organisms):
- Escherichia coli (strain K12): sufS, Cysteine desulfurase (P77444; experimental; PMID:10329673); csdA, Cysteine desulfurase CsdA (Q46925; experimental; PMID:9278392)

Literature: PMID:9278392
